Organism: Helicobacter pylori (strain P12)

Sub-pathway: isopentenyl diphosphate from 1-deoxy-D-xylulose 5-phosphate
Step 1 of 6: 1-deoxy-D-xylulose 5-phosphate reductoisomerase, gene dxr (HPP12_0217), UniProt B6JKE8, EC 1.1.1.267
  1-deoxy-D-xylulose 5-phosphate + NADPH + H(+) => 2-C-methyl-D-erythritol 4-phosphate + NADP(+) [RHEA:13717]
  Cofactors: Mg(2+), Mn(2+)
  Function: Catalyzes the NADPH-dependent rearrangement and reduction of 1-deoxy-D-xylulose-5-phosphate (DXP) to 2-C-methyl-D-erythritol 4-phosphate (MEP).
  Evidence for the pathway: by sequence model
Step 2 of 6: Bifunctional enzyme IspD/IspF, gene ispDF (HPP12_0424), UniProt B6JL03, EC 2.7.7.60, 4.6.1.12
  2-C-methyl-D-erythritol 4-phosphate + CTP + H(+) = 4-CDP-2-C-methyl-D-erythritol + diphosphate [RHEA:13429]
  4-CDP-2-C-methyl-D-erythritol 2-phosphate = 2-C-methyl-D-erythritol 2,4-cyclic diphosphate + CMP [RHEA:23864]
  Cofactors: a divalent metal cation
  Function: Bifunctional enzyme that catalyzes the formation of 4-diphosphocytidyl-2-C-methyl-D-erythritol from CTP and 2-C-methyl-D-erythritol 4-phosphate (MEP) (IspD), and catalyzes the conversion of 4-diphosphocytidyl-2-C-methyl-D-erythritol 2-phosphate (CDP-ME2P) to 2-C-methyl-D-erythritol 2,4-cyclodiphosphate (ME-CPP) with a corresponding release of cytidine 5-monophosphate (CMP) (IspF).
  Evidence for the pathway: by sequence model
Step 4 of 6: Bifunctional enzyme IspD/IspF, gene ispDF (HPP12_0424), UniProt B6JL03, EC 2.7.7.60, 4.6.1.12
  2-C-methyl-D-erythritol 4-phosphate + CTP + H(+) = 4-CDP-2-C-methyl-D-erythritol + diphosphate [RHEA:13429]
  4-CDP-2-C-methyl-D-erythritol 2-phosphate = 2-C-methyl-D-erythritol 2,4-cyclic diphosphate + CMP [RHEA:23864]
  Cofactors: a divalent metal cation
  Function: Bifunctional enzyme that catalyzes the formation of 4-diphosphocytidyl-2-C-methyl-D-erythritol from CTP and 2-C-methyl-D-erythritol 4-phosphate (MEP) (IspD), and catalyzes the conversion of 4-diphosphocytidyl-2-C-methyl-D-erythritol 2-phosphate (CDP-ME2P) to 2-C-methyl-D-erythritol 2,4-cyclodiphosphate (ME-CPP) with a corresponding release of cytidine 5-monophosphate (CMP) (IspF).
  Evidence for the pathway: by sequence model
Step 5 of 6: 4-hydroxy-3-methylbut-2-en-1-yl diphosphate synthase (flavodoxin), gene ispG (HPP12_0638), UniProt B6JLL3, EC 1.17.7.3
  (2E)-4-hydroxy-3-methylbut-2-enyl diphosphate + oxidized [flavodoxin] + H2O + 2 H(+) = 2-C-methyl-D-erythritol 2,4-cyclic diphosphate + reduced [flavodoxin] [RHEA:43604]
  Cofactors: [4Fe-4S] cluster
  Function: Converts 2C-methyl-D-erythritol 2,4-cyclodiphosphate (ME-2,4cPP) into 1-hydroxy-2-methyl-2-(E)-butenyl 4-diphosphate.
  Evidence for the pathway: by sequence model
Step 6 of 6: 4-hydroxy-3-methylbut-2-enyl diphosphate reductase, gene ispH (HPP12_1020), UniProt B6JMP4, EC 1.17.7.4
  isopentenyl diphosphate + 2 oxidized [2Fe-2S]-[ferredoxin] + H2O = (2E)-4-hydroxy-3-methylbut-2-enyl diphosphate + 2 reduced [2Fe-2S]-[ferredoxin] + 2 H(+) [RHEA:24488]
  dimethylallyl diphosphate + 2 oxidized [2Fe-2S]-[ferredoxin] + H2O = (2E)-4-hydroxy-3-methylbut-2-enyl diphosphate + 2 reduced [2Fe-2S]-[ferredoxin] + 2 H(+) [RHEA:24825]
  Cofactors: [4Fe-4S] cluster
  Function: Catalyzes the conversion of 1-hydroxy-2-methyl-2-(E)-butenyl 4-diphosphate (HMBPP) into a mixture of isopentenyl diphosphate (IPP) and dimethylallyl diphosphate (DMAPP). Acts in the terminal step of the DOXP/MEP pathway for isoprenoid precursor biosynthesis.
  Evidence for the pathway: by sequence model

Pathway: isopentenyl diphosphate biosynthesis via DXP pathway (isoprenoid biosynthesis) in Helicobacter pylori (strain P12).
